Type: chemical
Organism: Homo sapiens

Targets:
1. [this chemical] down-regulates the activity of GSK3B by chemical inhibition. PMID 31562256

Regulator: 3-(9-Fluoro-2-(piperidine-1-carbonyl)-1,2,3,4-tetrahydro-[1,4]diazepino[6,7,1-hi]indol-7-yl)-4-(imidazo[1,2-a]pyridin-3-yl)-1H-pyrrole-2,5-dione
Identifier: CID:10029385